Target: MRTFB
Organism: Homo sapiens
Identifier: Q9ULH7
Protein name: Myocardin-related transcription factor B

Regulation collected from pathway and interaction resources:
1. E2F4 (Transcription factor E2F4) regulates transcription of MRTFB [HTRIdb; PMID 17531812]
2. HIF1A (Hypoxia-inducible factor 1-alpha) regulates transcription of MRTFB [PAZAR, ReMap, DoRothEA confidence B; PMID 21447827]
3. Binding partners, no direction known: ACTA2 [ELM, LMPID; PMID 14565952]; MRTFA [HPRD, SPIKE; PMID 14565952, 17145710]

Intercellular roles and location: intracellular